(3R)-3-Hydroxyoctadecanoyl-[acyl-carrier protein]
KEGG compound C16220
Also called: (R)-3-Hydroxyoctadecanoyl-[acp]; (R)-3-Hydroxyoctadecanoyl-[acyl-carrier protein]; (R)-3-Hydroxystearoyl-[acp]; (R)-3-Hydroxystearoyl-[acyl-carrier protein]

Properties
  Formula: C18H35O2SR

Reactions
  3-Oxostearoyl-[acp] + NADPH + H+ <=> (3R)-3-Hydroxyoctadecanoyl-[acyl-carrier protein] + NADP+ (R07763, EC 1.1.1.100, 2.3.1.-)
  (3R)-3-Hydroxyoctadecanoyl-[acyl-carrier protein] <=> (2E)-Octadecenoyl-[acp] + H2O (R07764, EC 2.3.1.-, 4.2.1.-)

Pathways
  Fatty acid biosynthesis (map00061)
  Metabolic pathways (map01100)
  Fatty acid metabolism (map01212)

Classification
  Lipids > FA  Fatty acyls > FA07 Fatty esters > FA0706 Fatty acyl ACPs

Cross-references
  PubChem: 47205528
